Candidate Homo sapiens genes, from OCR of the figure and alias matching: ADH5, GPI, LDHB, LDHA, ENO1, GAPDH, PFKP, PKM

Caption: Glycolysis/gluconeogenesis pathway altered in epithelial ovarian cancer. Green rectangle with red mark means the differentially expressed proteins. Green rectangle without red mark means species-specific enzymes. White rectangle means reference pathway. The solid line means molecular interaction. The dot line means indirect effect. The circle means mostly chemical complex. ADH5, alcohol dehydrogenase 5 class III chi polypeptide; GPI, glucose-6-phosphate isomerase; LDHB, lactate dehydrogenase B; LDHA, lactate dehydrogenase A; ENO1, enolase 1; GAPDH, glyceraldehyde-3-phosphate dehydrogenase; PFKP, phosphofructokinase, platelet; PKM, pyruvate kinase muscle
Paper: Quantitative proteomics revealed energy metabolism pathway alterations in human epithelial ovarian carcinoma and their regulation by the antiparasite drug ivermectin: data interpretation in the context of 3P medicine. Na Li, et al. EPMA J. 2020 Dec;11(4):661-694. PMC7680500, F2
Pathway figure: Quantitative proteomics revealed energy metabolism pathway alterations in human epithelial ovarian carcinoma and their regulation by the antiparasite drug ivermectin: data interpretation in the context of 3P medicine
